A KEGG ortholog group

Pathways:
  Meiosis - yeast (map04113)

Name of this ortholog: enhanced filamentous growth protein 1
KEGG ortholog K12763
Symbol: EFG1, SOK2

Genes in model organisms:
  Saccharomyces cerevisiae (budding yeast): SOK2
